A compound

[Properties]
* Formula: C14H21N6O9P
* Exact mass: 448.1108
* Mol weight: 448.33

[Reactions]
* ATP + L-Threonine <=> Diphosphate + this compound (R12772, EC 6.2.1.70)
* this compound + Peptidyl-carrier protein <=> AMP + L-Threonyl-[L-threonyl-carrier protein] (R12773, EC 6.2.1.70)

Name of this compound: (L-Threonyl)adenylate
KEGG compound C22386

[Cross-references]
* PubChem: 497619746
* PDB-CCD: 8QN[PDBj]
